GMP biosynthesis in Pseudomonas syringae pv. tomato (strain ATCC BAA-871 / DC3000)

Class: Purine metabolism

Sub-pathway: GMP from XMP (L-Gln route)
Step 1 of 1: GMP synthase [glutamine-hydrolyzing], gene guaA (PSPTO_1450), UniProt Q886X5, EC 6.3.5.2
  XMP + L-glutamine + ATP + H2O = GMP + L-glutamate + AMP + diphosphate + 2 H(+) [RHEA:11680]
  Evidence for the pathway: by sequence model
